MNXR107431: pyrimidine-nucleoside:orthophosphate alpha-D-ribosyltransferase

Reaction: pyrimidine + alpha-D-ribose 1-phosphate + H(+) = Pyrimidine nucleoside + phosphate
Mass and charge balanced.
Compounds:
- pyrimidine (MNXM1094080; chebi:16898), C4H4N2, charge 0, SMILES C1=CN=CN=C1
- alpha-D-ribose 1-phosphate (MNXM1103205; chebi:57720), C5H9O8P, charge -2, SMILES O=P([O-])([O-])O[C@H]1O[C@H](CO)[C@@H](O)[C@H]1O
- H(+) (MNXM1; mnx:PROTON), H, charge 1, SMILES [H+]
- Pyrimidine nucleoside (MNXM730841; keggC:C03169), C9H13N2O4, charge 1, SMILES OC[C@H]1O[C@@H]([N+]2=CC=CN=C2)[C@H](O)[C@@H]1O
- phosphate (MNXM9; chebi:43474), HO4P, charge -2, SMILES [H]OP(=O)([O-])[O-]
EC numbers: 2.4.2.2 (pyrimidine-nucleoside phosphorylase)

The same reaction in each source database:
- KEGG R02298 (pyrimidine-nucleoside:orthophosphate alpha-D-ribosyltransferase): Pyrimidine nucleoside + Orthophosphate <=> Pyrimidine + alpha-D-Ribose 1-phosphate + H+
- ModelSEED rxn01650 (Pyrimidine-nucleoside:orthophosphate alpha-D-ribosyltransferase; R02298): Phosphate + N-D-Ribosylpyrimidine = H+ + Pyrimidine + Ribose 1-phosphate
